A drug group

Class:
* Cardiovascular agent
* DG01456  Adrenergic receptor agonist
* DG01455  beta-Adrenergic receptor agonist
* DG01452  beta2-Adrenergic receptor agonist
* Metabolizing enzyme substrate
* DG02924  UGT substrate

Name of this drug group: Formoterol
KEGG drug group DG01052

Members:
* D07990  Formoterol (INN)
* D01373  Formoterol fumarate (USP)  <US>
* D05277  Formoterol fumarate hydrate (JP19)  <JP/US>

Comment:
* ATC code: R03AC13 R03CC15
